Metabolic enzymes linked to Pol III and Maf1 in yeast
Maf1 phenotypes and cell physiology. Ian M. Willis. Biochim Biophys Acta. ;1861(4):330-337. PMC5882558, Fig. 1

Metabolic enzymes linked to Pol III and Maf1 in yeast. A Entry of glycerol into the glycolytic/gluconeogenic pathway. Double headed arrows indicate reversible reactions. Pairs of arrows indicate irreversible steps for which separate enzymes are required. Gluconeogenic enzymes discussed in the text are shown in red, aldolase is shown in green. The red asterisks highlight the positive allosteric regulation of pyruvate kinase by fructose 1,6, bisphosphate. Key functions of sugars in the upper part of the pathway are indicated as discussed in the text. B Top view of the Pol III elongating complex []. The boxed region, enlarged below, shows the position of the rpc128-1007 mutation in green and residues containing atoms within 5 Å. These include atoms from three amino acids at the interface with AC40 in magenta and Rpc128 amino acids spanning residues 1005–1010 and 929–933 in dark blue. C A hypothetical scheme suggests that when glucose and F-1,6-P levels are high, binding of the latter to Fba1 (aldolase) in complex with Pol III may promote transcription.
